Organism: Homo sapiens
Source: iPTMnet

Substrates (phosphorylation sites) (1):
- CTNNB1 (catenin beta 1): S552 (PRO); S663 (PRO); S675 (PRO); PMID 16476742, 22369945

Enzyme: PR:000029188
